RHEA:76331: L-tyrosine(out) + L-aspartate(in) = L-tyrosine(in) + L-aspartate(out)

Left side:
- L-tyrosine [L-tyrosine zwitterion] (outside): CHEBI:58315; formula C9H11NO3, charge 0; SMILES [NH3+][C@@H](Cc1ccc(O)cc1)C(=O)[O-]
- L-aspartate [L-aspartate(1−)] (inside): CHEBI:29991; formula C4H6NO4, charge -1; SMILES [NH3+][C@@H](CC(=O)[O-])C(=O)[O-]
Right side:
- L-tyrosine [L-tyrosine zwitterion] (inside): CHEBI:58315; formula C9H11NO3, charge 0; SMILES [NH3+][C@@H](Cc1ccc(O)cc1)C(=O)[O-]
- L-aspartate [L-aspartate(1−)] (outside): CHEBI:29991; formula C4H6NO4, charge -1; SMILES [NH3+][C@@H](CC(=O)[O-])C(=O)[O-]
Reaction SMILES (left to right): [NH3+][C@@H](CC1=CC=C(O)C=C1)C(=O)[O-].[NH3+][C@@H](CC(=O)[O-])C(=O)[O-]>>[NH3+][C@@H](CC1=CC=C(O)C=C1)C(=O)[O-].[NH3+][C@@H](CC(=O)[O-])C(=O)[O-]
Status: approved, transport across a membrane, chemically balanced.

Enzymes curated in Swiss-Prot (3 proteins, 3 organisms):
- Mus musculus (Mouse): Slc7a13, Solute carrier family 7 member 13 (Q91WN3; experimental; PMID:26739563)
- Homo sapiens (Human): SLC7A13, Solute carrier family 7 member 13 (Q8TCU3; by similarity)
- Rattus norvegicus (Rat): Slc7a13, Solute carrier family 7 member 13 (Q5RKI7; by similarity)

Literature: PMID:26739563
